MNXR202490: reaction in the MetaNetX namespace

Reaction: (6E)-8-methylnon-6-enoyl-CoA (MNXM1114781) + 4-hydroxy-3-methoxy-benzenemethanol (MNXM4130) = capsiate (MNXM45457) + CoA (MNXM727276)
Mass and charge balanced.

The same reaction in each source database:
- Rhea 76619: (6E)-8-methylnon-6-enoyl-CoA + 4-hydroxy-3-methoxy-benzenemethanol = capsiate + CoA
